Compound: 17-Hydroxy-5alpha,17alpha-pregn-1-en-3-one
KEGG compound C14962

[Properties]
* Formula: C21H32O2
* Exact mass: 316.2402
* Mol weight: 316.4776

[Cross-references]
* PubChem: 17395960
* ChEBI: 79486
* NIKKAJI: J2.790.797K
